Tnnt2 (troponin T2, cardiac type)
Rattus norvegicus, PhosphoSitePlus regulatory sites

Protein type: Motility/polarity/chemotaxis; Motor
UniProt: P50753-2

Modified sites with a known effect (5):
- T195 phosphorylation: GYIQKAQtERKSGKR | domain Troponin | function: protein conformation | note: T204E mutant blunts Ca2+ sensitivity, PKC phosphorylation of these residues  can increase or decrease Ca2+ sensitivity and cardiac regulation | PMID 24708997
- S199 phosphorylation: KAQTERKsGKRQTER | domain Troponin | function: protein conformation | note: T204E mutant blunts Ca2+ sensitivity, PKC phosphorylation of these residues  can increase or decrease Ca2+ sensitivity and cardiac regulation | PMID 24708997
- T204 phosphorylation: RKSGKRQtEREKKKK | domain Troponin | function: protein conformation | note: T204E mutant blunts Ca2+ sensitivity, PKC phosphorylation of these residues  can increase or decrease Ca2+ sensitivity and cardiac regulation | PMID 24708997
- T205 phosphorylation: GYIQKAQtERKSGKR | domain Troponin | function: receptor desensitization, induced | PMID 26375298
- T285 phosphorylation: TRGKAKVtGRWK___ | domain Troponin | function: protein conformation | note: T204E mutant blunts Ca2+ sensitivity, PKC phosphorylation of these residues  can increase or decrease Ca2+ sensitivity and cardiac regulation | PMID 24708997
